tertatolol
organism not stated, Comparative Toxicogenomics Database, MeSH C005632

Effects on cell and tissue processes:
- tertatolol results in increased vasodilation, in Cardiovascular System (PMID 9509456)
